Molybdopterin biosynthesis in Saccharolobus islandicus (strain Y.G.57.14 / Yellowstone #1) (Sulfolobus islandicus)

Class: Cofactor biosynthesis

Member: Probable GTP 3',8-cyclase, gene moaA (YG5714_1857), UniProt C3N7B9, EC 4.1.99.22
  GTP + AH2 + S-adenosyl-L-methionine = (8S)-3',8-cyclo-7,8-dihydroguanosine 5'-triphosphate + 5'-deoxyadenosine + L-methionine + A + H(+) [RHEA:49576]
  Cofactors: [4Fe-4S] cluster
  Evidence for the pathway: by sequence model
